RPSAP15 (Homo sapiens): relations recorded in Comparative Toxicogenomics Database

RPSAP15 is affected by (-)-epigallocatechin 3-gallate [PMID 22079256]; acrylamide [PMID 32763439]; potassium chromate [PMID 22079256].